Model showing the UVR8-dependent and UVR8-independent UV-B signaling pathways and representative genes they regulate in mature Arabidopsis leaf tissue
UV-B Signaling Pathways with Different Fluence-Rate Response Profiles Are Distinguished in Mature Arabidopsis Leaf Tissue by Requirement for UVR8, HY5, and HYH. Bobby A. Brown, et al. Plant Physiol. 2008 Feb;146(2):576-588. PMC2245850, F7

Model showing the UVR8-dependent and UVR8-independent UV-B signaling pathways and representative genes they regulate in mature Arabidopsis leaf tissue. The broken arrow leading from HYH to the CHS, ELIP1, and CRYD genes indicates that HYH cannot completely compensate for the absence of HY5 in this pathway. The large arrow leading from UV-B to UVR8 overlaps the low fluence and high fluence range, indicating that both high and low UV-B fluence rates can activate UVR8.

Candidate Homo sapiens genes, from OCR of the figure and alias matching: GPX7
